Pectin degradation in Salmonella gallinarum (strain 287/91 / NCTC 13346)

Class: Glycan metabolism

Sub-pathway: 2-dehydro-3-deoxy-D-gluconate from pectin
Step 4 of 5: 4-deoxy-L-threo-5-hexosulose-uronate ketol-isomerase, gene kduI (SG2927), UniProt B5RDZ4, EC 5.3.1.17
  5-dehydro-4-deoxy-D-glucuronate = 3-deoxy-D-glycero-2,5-hexodiulosonate [RHEA:23896]
  Cofactors: Zn(2+)
  Evidence for the pathway: by sequence model
